# Bcl-2(Upregulation)/BAX(Downregulation)
Organism: Homo sapiens
Source: CPAD, effect on pathway

Members (2):
1. BAX, BCL2